One subsystem of Dikicioglu2018 - Genome-scale metabolic model of Saccharomyces cerevisiae including comprehensive iron metabolism network (BioModels MODEL1709260000), a genome-scale metabolic model of Saccharomyces cerevisiae S288C: 9 reactions and 14 genes.
The model assigns no subsystems; reactions are grouped by the KEGG pathway of their KEGG reaction, so a group may be only a fragment of its pathway.

1. serine palmitotransferase
   L-serine + palmitoyl-CoA → 3-ketosphinganine + CO2 + CoA  (endoplasmic reticulum)
   Genes: (TSC3 and LCB2 and LCB1) or (LCB2 and LCB1)
   Evidence: PMID 10713067, 18296751, 2066332, 8058731

2. 3-dehydrosphinganine reductase
   3-ketosphinganine + 2 H+ + NADPH → NADP(+) + sphinganine  (endoplasmic reticulum)
   Genes: TSC10
   Evidence: PMID 18296751, 9804843

3. ceramide-1 synthase (26C)
   hexacosanoyl-CoA + sphinganine → ceramide-1 (C26) + CoA + H+  (endoplasmic reticulum)
   Genes: (LAG1 and LIP1) or (LAC1 and LIP1)
   Evidence: PMID 11387200, 15692566, 18296751

4. phytosphingosine synthesis
   H+ + NADPH + oxygen + sphinganine + 1e-14 ironIII + 1e-14 heme a → H2O + NADP(+) + phytosphingosine + 1e-14 ironIII + 1e-14 heme a  (endoplasmic reticulum)
   Genes: SUR2
   Evidence: PMID 18296751, 9368039

5. ceramide-2 synthase (26C)
   hexacosanoyl-CoA + phytosphingosine → ceramide-2 (C26) + CoA + H+  (endoplasmic reticulum)
   Genes: (LAG1 and LIP1) or (LAC1 and LIP1)
   Evidence: PMID 11387200, 15692566, 18296751

6. phytoceramidase
   cerotic acid + phytosphingosine + 1e-14 heme a → ceramide-2 (C26) + 1e-14 heme a  (endoplasmic reticulum)
   Genes: DIT2

7. sphingolipid long chain base kinase (sphinganine)
   ATP + sphinganine → ADP + H+ + sphinganine 1-phosphate  (endoplasmic reticulum)
   Genes: LCB5 or LCB4
   Evidence: PMID 18296751, 9677363

8. sphinganine phosphate lyase
   sphinganine 1-phosphate → hexadecanal + O-phosphoethanolamine  (endoplasmic reticulum)
   Genes: DPL1
   Evidence: PMID 18296751, 9334171

9. sphingoid base-phosphate phosphatase (sphinganine 1-phosphatase)
   H2O + sphinganine 1-phosphate → phosphate + sphinganine  (endoplasmic reticulum)
   Genes: LCB3 or YSR3
   Evidence: PMID 18296751, 9353337, 9419344

Genes: TSC10, LAG1, LIP1, LAC1, DIT2, SUR2, TSC3, LCB2, LCB1, DPL1, LCB3, YSR3, LCB5, LCB4

Subsystem: Sphingolipid metabolism